quercetin glycoside biosynthesis (Arabidopsis)

Organism: Arabidopsis thaliana
Source: AraCyc PMN 17

Steps:
1. quercetin + UDP-α-D-glucose => quercetin 7-O-glucoside + UDP + H+ (EC 2.4.1.237; RXN-8264)
   enzyme: quercetin 7-O-glucosyltransferase, encoded by UGT73C6 (AT2G36790); evidence: PMID 12900416. Note: Using a functional genomics approach to identify candidate genes in mutant lines of Arabidopsis lacking the commonly found flavonol-3-O-rhamnoside-7-O-rhamnosides, the cDNA encoding UDP-glucose:flavonol-3-O-glycoside-7-O-glucosyltransferase (UGT73C6) was isolated from Arabidopsis thaliana. Its molecular function of attaching a glucosyl residue to the 7-O-position of the flavonols kaempferol, quercetin and their 3-O-glycoside derivatives was confirmed by expressing and characterizing the recombinant protein in E. coli. UGT73C6 expressed a 10 time higher specific activity towards kaempferol/quercetin 3-O-rhamnoside in comparison to the corresponding aglycones. The glycosylation pattern obtained from UGT78D1 mutants and the preference of the 7-O-glucosyltransferase (UGT73C6) for glycosides indicates that the 7-O-glucosylation is the second step in forming the predominant flavonol diglycosides (flavonol 3-O-rhamnoside-7-O-rhamnoside, flavonol 3-O-rhamnoside-7-O-glucoside) present in Arabidopsis[PMID 12900416].
   enzyme: quercetin 7-O-glucosyltransferase, encoded by UGT71C2 (AT2G29740), UGT76E12 (AT3G46660), UGT76E11 (AT3G46670), UGT89B1 (AT1G73880), UGT88A1 (AT3G16520), UGT71C4 (AT1G07250), UGT73B4 (AT2G15490), AT2G26480, UGT76E2 (AT5G59590), UGT71C1 (AT2G29750), UGT76E1 (AT5G59580)
   enzyme: quercetin 7-O-glucosyltransferase, encoded by UGT84B1 (AT2G23260); evidence: PMID 12445128, 11042207. Note: Out of 10 putative UDP-glucosyltransferases from the Arabidopsis genome, only UGT84B1 showed high activity towards IAA in an in-vitro assay using purified recombinant proteins [PMID 11042207]. This protein was also shown to be able to catalyze the glucosylation of the naturally-occuring 2-cis-abscisate, as well as its 'unnatural' counterpart: (-)-ABA. The significance of the dual glucosylation of this enzyme remains uncertain. When constitutively overexpressed in planta the UGT84B1 gene was shown to be able to disturb IAA homeostasis [PMID 11042207, 12445128].
   enzyme: quercetin 7-O-glucosyltransferase, encoded by UGT74F1 (AT2G43840); evidence: PMID 12475971, 15352060, 18385129, 18248508. Note: UGT74F1 is a glucosyltransferase that acts on benzoate and salicylate [PMID 17085977, 11641410]. It also appears to act on anthranilate [PMID 12475971], quercetin[PMID 15352060], and 4-aminobenzoate [PMID 18385129]. A closely related enzyme in Arabidopsis, UGT74F2 seems to possess many over-lapping activities, but, it appears to be expressed at a higher level, and does have some biochemical differences. For instance, while UGT74F2 can catalyze the formation of SGE and SAG in vitro, UGT74F1 only appears to promote the formation of SAG [PMID 18248508]. There is in vivo evidence for its participation in salicylic acid modification based on the reduction of SAG observed in a ugt74f1 mutant [PMID 18248508]. To date, the subcellular localization and precise biological function of UGT74F1 remain unknown, but, given its ability to act upon several different substrates, it may be involved in multiple biochemical pathways in planta.
   enzyme: quercetin 7-O-glucosyltransferase, encoded by UGT73C5 (AT2G36800); evidence: PMID 15342621. Note: The UDP glycosyltransferase (UGT) encoded by the Arabidopsis UGT73C5 catalyzes the formation of O-glucosides. The activity of enzyme was tested on a variety of cytokinins. Two interesting characteristics emerged from that study: i) in contrast to cytokinin-O-glycosyltransferases from other species [PMID 11331778, 12644686], recombinant Arabidopsis UGT73C5 catalyzes the glucosylation of both trans- and cis-zeatin [PMID 15342621] (albeit with much lesser efficiency that UGT85A1); ii) the N-glucosylation of dihydrozeatin abolished activity of UGT73C5, implying that glucosylation at one site of the cytokinin strongly influences secondary glucosylations [PMID 15342621]; and iii) UGT73C5 catalyzes the O-glucosylation of dihydrozeatin better than other cytokinins and more efficiently than other Arabidopsis O-glucosyltransferases [PMID 15342621].
   enzyme: flavonol 7-O-beta-glucosyltransferase, encoded by AT3G46700
   enzyme: quercetin 7-O-glucosyltransferase, encoded by UGT73B2 (AT4G34135); evidence: PMID 14697269. Note: The cDNA encoding a flavonol 3-O-glucosyltransferase (AtGT-1) was isolated from Arabidopsis thaliana. Its molecular function of attaching glucose to the 3-O-position of the C-ring was confirmed as recombinant protein expressed in E. coli. However, although the enzyme preferred to glucosylate the 3-O-position of flavonols such as kaempferol, quercetin and isorhamnetin, flavonoids missing the 3-hydroxyl group such as the flavanones eriodictyol and naringenin or the flavones luteolin and apigenin were glucosylated with high efficiency at the 7-O-position of the A-ring. In contrary to the reported substrate specificity of this enzyme another author reported the characterization of an enzyme encoded by the same locus (At4g34135) that has been specific for the 7-O-position (A-ring) of flavonols, flavanones and flavones but also had a lower affinity to glucosylate the 3-O-position (C-ring) of kaempferol and quercetin, eventually also forming the flavonol 3,5-diglucosides [PMID 14697269]. The reversed position preference of the two reported enzymes originating from the same locus remains to be validated but may reflect the low substrate specificity of that glucosyltransferase (UGT73B2). Additional information: The Arabidopsis locus At4g34135 consists of two splice variants (At4g34135.1 and At4g34135.2)
   enzyme: quercetin 7-O-glucosyltransferase, encoded by UGT73B1 (AT4G34138). Note: The Arabidopsis thaliana UGT73B1 gene was shown to encode a protein with glucosyltransferase activity. The enzyme was expressed in E. coli as a GST-fusion protein. The purified protein was assayed for its substrate specificity: the enzyme was shown to catalyze the glucosylation of the naturally-occuring 2-cis-abscisate, as well as its 'unnatural' counterpart (-)-ABA.
2. quercetin + UDP-α-D-glucose => UDP + quercetin-3-O-β-D-glucoside + H+ (EC 2.4.1.91; RXN1F-462)
   enzyme: quercetin 3-O-glucosyltransferase, encoded by UGT73C6 (AT2G36790); evidence: PMID 12900416. Note: Using a functional genomics approach to identify candidate genes in mutant lines of Arabidopsis lacking the commonly found flavonol-3-O-rhamnoside-7-O-rhamnosides, the cDNA encoding UDP-glucose:flavonol-3-O-glycoside-7-O-glucosyltransferase (UGT73C6) was isolated from Arabidopsis thaliana. Its molecular function of attaching a glucosyl residue to the 7-O-position of the flavonols kaempferol, quercetin and their 3-O-glycoside derivatives was confirmed by expressing and characterizing the recombinant protein in E. coli. UGT73C6 expressed a 10 time higher specific activity towards kaempferol/quercetin 3-O-rhamnoside in comparison to the corresponding aglycones. The glycosylation pattern obtained from UGT78D1 mutants and the preference of the 7-O-glucosyltransferase (UGT73C6) for glycosides indicates that the 7-O-glucosylation is the second step in forming the predominant flavonol diglycosides (flavonol 3-O-rhamnoside-7-O-rhamnoside, flavonol 3-O-rhamnoside-7-O-glucoside) present in Arabidopsis[PMID 12900416].
   enzyme: flavonol 3-O-glucosyltransferase, encoded by AT5G38040, AT2G18570, AT4G36770, AT2G18560, AT3G21760, AT3G46700, AT1G05675, AT1G01390, AT5G17040, AT3G21790, AT2G29710
   enzyme: quercetin 3-O-glucosyltransferase, encoded by UGT71C2 (AT2G29740), UGT71B5 (AT4G15280), UGT76E12 (AT3G46660), UGT76E11 (AT3G46670), UGT71B8 (AT3G21800), UGT71C3 (AT1G07260), UGT78D3 (AT5G17030), UGT89B1 (AT1G73880), UGT88A1 (AT3G16520), UGT72B3 (AT1G01420), UGT71C4 (AT1G07250), UGT73B5 (AT2G15480), UGT73B4 (AT2G15490), UGT76E2 (AT5G59590), UGT76E1 (AT5G59580), UGT71C5 (AT1G07240), UGT73B3 (AT4G34131), UGT71D1 (AT2G29730)
   enzyme: UDP-glycosyltransferase 72E2, encoded by AT5G66690
   enzyme: UDP-glycosyltransferase 76C2, encoded by UGT76C2 (AT5G05860); evidence: PMID 15342621
   enzyme: UDP-glycosyltransferase 74E2, encoded by AT1G05680; evidence: PMID 20798329, 18702669. Note: The UGT74E2 enzyme is a member of the group L class of glycosyltransferases found in Arabidopsis. Two other members of this family have been shown to conjugate glucose to phytohormones. UGT74E2 was tested against a number of different hormones, including indole-3-acetate and 2-cis-abscisate, but it showed a strong preference for the auxin indole-3-butyrate (IBA) based on in vitro assays. Furthermore, levels of IBA and indole-3-butyryl-glucose were up-regulated in plants over-expressing this enzyme demonstrating an endogenous role for UGT74E2 in IBA metabolism [PMID 20798329]. The transcript and protein levels for this enzyme are significantly elevated in response to hydrogen peroxide, suggesting that this enzyme may play a role in mediating crosstalk between ROS (reactive oxygen species) and auxin signaling pathways in plants [PMID 20798329]. Plants over-expressing UGT74E2 have increased tolerance to several stresses including elevated levels of NaCl and drought. These plants also have hypersensitivity to 2-cis-abscisate in assays of seed germination and early seedling development [PMID 20798329]. UGT74E2 has also been shown to be active against several metabolites produced from the breakdown of the synthetic pollutant and explosive 4-amino-2,6-dinitrotoluene (TNT). Although this does not represent an endogenous activity of the enzyme, it does suggest that UGT74E2 and other glycosyltransferases could play a role in the phytoremediation of dangerous substances [PMID 18702669].
   enzyme: UDP-glycosyltransferase 72E1, encoded by AT3G50740
   enzyme: quercetin 3-O-glucosyltransferase, encoded by UGT71B1 (AT3G21750); evidence: PMID 11641410. Note: UGT71B1 is a glucosyltransferase that can attach glucose to a number of hydroxylated phenolic compounds [PMID 11641410] as well as quercetins [PMID 15352060] in vitro. To date, the subcellular location of this protein has not been identified and its biological role has not been established in vivo. Nevertheless, its in vitro ability to target gentisate, a derivative of salicylate, as well quercetin indicates that it could potentially play a role in plant defense [PMID 11641410, 15352060].
   enzyme: Flavonol 3-O-glucosyltransferase UGT71C1, encoded by UGT71C1 (AT2G29750)
   enzyme: flavonol 3-O-glucosyltransferase, encoded by UGT73B2 (AT4G34135); evidence: PMID 14697269. Note: The cDNA encoding a flavonol 3-O-glucosyltransferase (AtGT-1) was isolated from Arabidopsis thaliana. Its molecular function of attaching glucose to the 3-O-position of the C-ring was confirmed as recombinant protein expressed in E. coli. However, although the enzyme preferred to glucosylate the 3-O-position of flavonols such as kaempferol, quercetin and isorhamnetin, flavonoids missing the 3-hydroxyl group such as the flavanones eriodictyol and naringenin or the flavones luteolin and apigenin were glucosylated with high efficiency at the 7-O-position of the A-ring. In contrary to the reported substrate specificity of this enzyme another author reported the characterization of an enzyme encoded by the same locus (At4g34135) that has been specific for the 7-O-position (A-ring) of flavonols, flavanones and flavones but also had a lower affinity to glucosylate the 3-O-position (C-ring) of kaempferol and quercetin, eventually also forming the flavonol 3,5-diglucosides [PMID 14697269]. The reversed position preference of the two reported enzymes originating from the same locus remains to be validated but may reflect the low substrate specificity of that glucosyltransferase (UGT73B2). Additional information: The Arabidopsis locus At4g34135 consists of two splice variants (At4g34135.1 and At4g34135.2)
   enzyme: quercetin 3-O-glucosyltransferase, encoded by UGT73B1 (AT4G34138). Note: The Arabidopsis thaliana UGT73B1 gene was shown to encode a protein with glucosyltransferase activity. The enzyme was expressed in E. coli as a GST-fusion protein. The purified protein was assayed for its substrate specificity: the enzyme was shown to catalyze the glucosylation of the naturally-occuring 2-cis-abscisate, as well as its 'unnatural' counterpart (-)-ABA.
   enzyme: quercetin 3-O-glucosyltransferase, encoded by UGT78D2 (AT5G17050); evidence: PMID 15807784, 17277900. Note: The At5g17050 gene has been found to encode a flavonoid 3-O-glucosyltransferase in Arabidopsis thaliana introducing a glucose group to the 3-position of the flavonoid C-ring. The gene was induced in response to plants overexpressing the PAP1 gene encoding an MYB transcription factor. Homozygote mutants bearing T-DNA insertions of the gene did not produce the protein and were found to contain significantly less anthocyanins than the wild type. The molecular function was confirmed by expressing recombinant proteins in E. coli. The enzyme accepted both anthocyanidins (cyanidin, pelargonidin and delphinidin) and flavonols (kaempferol, quercetin and myricetin) and converted them to the corresponding 3-O-glucosides. The enzyme also accepted flavonoids which have not been found in Arabidopsis (delphinidin, myricetin) [PMID 15807784]. The molecular function of At5g17050 as flavonoid/anthocyanin 3-O-glucosyltransferase was confirmed using the anthocyaninless1 (anl1) mutant of Arabidopsis which showed a dramatic loss of glucosylated anthocyanin. The gene At5g17050 was expressed in all tissues investigated such as rosette leaves, stems, flower buds and roots [PMID 17277900].
   enzyme: quercetin 3-O-glucosyltransferase, encoded by UGT78D1 (AT1G30530); evidence: PMID 12900416. Note: Using a functional genomics approach to identify candidate genes in mutant lines of Arabidopsis lacking the commonly found flavonol-3-O-rhamnoside-7-O-rhamnosides, the cDNA encoding UDP-rhamnose:flavonol-3-O-rhamnosyltransferase (UGT78D1) was isolated from Arabidopsis thaliana. Its molecular function of attaching a rhamnosyl residue to the 3-O-position of the flavonols kaempferol and quercetin was confirmed by expressing and characterizing the recombinant protein in E. coli. The glycosylation pattern obtained from UGT78D1 mutants and the preference of the 7-O-glucosyltransferase (UGT73C6) for glycosides rather than flavonol aglycons indicates that the 3-O-rhamnosylation is the first step in forming the predominant flavonol diglycosides (flavonol 3-O-rhamnoside-7-O-rhamnoside, flavonol 3-O-rhamnoside-7-O-glucoside) present in Arabidopsis[PMID 12900416].
3. quercetin-3-O-β-D-glucoside + UDP-α-D-glucose => quercetin-3-gentiobioside + UDP (EC 2.4.1; RXN-13797)
   no enzyme is linked to this step in the database
4. quercetin-3-gentiobioside + UDP-β-L-rhamnose => quercetin 3-O-gentiobioside-7-O-rhamnoside + UDP + H+ (EC 2.4.1; RXN-14012)
   enzyme: quercetin 3-gentiobioside 7-O-rhamnosyltransferase, encoded by UGT89C1 (AT1G06000); evidence: PMID 17314094. Note: Utilizing transcriptome coexpression analysis comparing the correlation of the expression of known flavonoid biosynthetic genes with candidate genes a potential glycosyltransferase gene was identified in Arabidopsis thaliana. The gene (UGT89C1/At1g06000) encoded a flavonol 7-O-rhamnosyltransferase which exclusively rhamnosylated the 7-position of flavonol mono- and diglucosides and could only utilize UDP-β-L-rhamnose as sugar donor. The molecular function of the flavonol 7-O-rhamnosyltransferase was confirmed through T-DNA mutants with an transcriptional blocked UGT89C1. The metabolic profile of the knock-out mutant lacked all typical rhamnosylated compounds usually dominating the Arabidopsis wildtyp. The full length cDNA encoding the flavonol 7-O-rhamnosyltransferase was recombinant expressed in Escherichia coli and characterized in terms of catalytic properties. The flavonol 7-O-rhamnosyltransferase was able to catalyze the formation of kaempferol-3-rhamnoside-7-rhamnoside from kaempferol-3-rhamnoside, kaempferol-3-glucoside-7-rhamnoside from kaempferol-3-glucoside, kaempferol-3-O-gentiobioside-7-O-rhamnoside from kaempferol-3-gentiobioside and kaempferol 3-O-rhamnosyl(1->2)glucoside-7-O-rhamnoside from kaempferol 3-O-β-D-glucosyl-(1->2)-glucoside. When quercetin mono- and diglucosides were used as substrates the flavonol 7-O-rhamnosyltransferase converted with lower efficiency quercetin 3-O-rhamnoside to quercetin-3-rhamnoside-7-rhamnoside and with high efficiency quercetin-3-glucoside to quercetin-3-O-glucoside-7-O-rhamnoside, quercetin 3-O-sophoroside to quercetin 3-O-rhamnosyl(1->2)glucoside-7-O-rhamnoside and quercetin-3-gentiobioside to quercetin 3-O-gentiobioside-7-O-rhamnoside. The flavonol 7-O-rhamnosyltransferase was highly expressed in floral buds but showed only a low expression in roots, stems and siliques. Whereas the kaempferol glycosides dominated in leaves, quercetin glycosides were more abundant in floral buds and flowers [PMID 17314094].
5. quercetin-3-O-β-D-glucoside + UDP-α-D-glucose => quercetin 3-O-β-D-glucosyl-(1->2)-β-D-glucoside + UDP (EC 2.4.1.239; RXN-14000)
   no enzyme is linked to this step in the database
   follows step 2
6. quercetin 3-O-β-D-glucosyl-(1->2)-β-D-glucoside + UDP-β-L-rhamnose => quercetin 3-O-glucosyl-(1->2)-glucoside-7-O-rhamnoside + UDP + H+ (EC 2.4.1; RXN-14011)
   enzyme: quercetin 3-sophoroside 7-O-rhamnosyltransferase, encoded by UGT89C1 (AT1G06000); evidence: PMID 17314094. Note: Utilizing transcriptome coexpression analysis comparing the correlation of the expression of known flavonoid biosynthetic genes with candidate genes a potential glycosyltransferase gene was identified in Arabidopsis thaliana. The gene (UGT89C1/At1g06000) encoded a flavonol 7-O-rhamnosyltransferase which exclusively rhamnosylated the 7-position of flavonol mono- and diglucosides and could only utilize UDP-β-L-rhamnose as sugar donor. The molecular function of the flavonol 7-O-rhamnosyltransferase was confirmed through T-DNA mutants with an transcriptional blocked UGT89C1. The metabolic profile of the knock-out mutant lacked all typical rhamnosylated compounds usually dominating the Arabidopsis wildtyp. The full length cDNA encoding the flavonol 7-O-rhamnosyltransferase was recombinant expressed in Escherichia coli and characterized in terms of catalytic properties. The flavonol 7-O-rhamnosyltransferase was able to catalyze the formation of kaempferol-3-rhamnoside-7-rhamnoside from kaempferol-3-rhamnoside, kaempferol-3-glucoside-7-rhamnoside from kaempferol-3-glucoside, kaempferol-3-O-gentiobioside-7-O-rhamnoside from kaempferol-3-gentiobioside and kaempferol 3-O-rhamnosyl(1->2)glucoside-7-O-rhamnoside from kaempferol 3-O-β-D-glucosyl-(1->2)-glucoside. When quercetin mono- and diglucosides were used as substrates the flavonol 7-O-rhamnosyltransferase converted with lower efficiency quercetin 3-O-rhamnoside to quercetin-3-rhamnoside-7-rhamnoside and with high efficiency quercetin-3-glucoside to quercetin-3-O-glucoside-7-O-rhamnoside, quercetin 3-O-sophoroside to quercetin 3-O-rhamnosyl(1->2)glucoside-7-O-rhamnoside and quercetin-3-gentiobioside to quercetin 3-O-gentiobioside-7-O-rhamnoside. The flavonol 7-O-rhamnosyltransferase was highly expressed in floral buds but showed only a low expression in roots, stems and siliques. Whereas the kaempferol glycosides dominated in leaves, quercetin glycosides were more abundant in floral buds and flowers [PMID 17314094].
7. quercetin-3-O-β-D-glucoside + UDP-β-L-rhamnose => quercetin-3-O-glucoside-7-O-rhamnoside + UDP (EC 2.4.1; RXNQT-4161)
   enzyme: quercetin 3-glucoside 7-O-rhamnosyltransferase, encoded by UGT89C1 (AT1G06000); evidence: PMID 17314094. Note: Utilizing transcriptome coexpression analysis comparing the correlation of the expression of known flavonoid biosynthetic genes with candidate genes a potential glycosyltransferase gene was identified in Arabidopsis thaliana. The gene (UGT89C1/At1g06000) encoded a flavonol 7-O-rhamnosyltransferase which exclusively rhamnosylated the 7-position of flavonol mono- and diglucosides and could only utilize UDP-β-L-rhamnose as sugar donor. The molecular function of the flavonol 7-O-rhamnosyltransferase was confirmed through T-DNA mutants with an transcriptional blocked UGT89C1. The metabolic profile of the knock-out mutant lacked all typical rhamnosylated compounds usually dominating the Arabidopsis wildtyp. The full length cDNA encoding the flavonol 7-O-rhamnosyltransferase was recombinant expressed in Escherichia coli and characterized in terms of catalytic properties. The flavonol 7-O-rhamnosyltransferase was able to catalyze the formation of kaempferol-3-rhamnoside-7-rhamnoside from kaempferol-3-rhamnoside, kaempferol-3-glucoside-7-rhamnoside from kaempferol-3-glucoside, kaempferol-3-O-gentiobioside-7-O-rhamnoside from kaempferol-3-gentiobioside and kaempferol 3-O-rhamnosyl(1->2)glucoside-7-O-rhamnoside from kaempferol 3-O-β-D-glucosyl-(1->2)-glucoside. When quercetin mono- and diglucosides were used as substrates the flavonol 7-O-rhamnosyltransferase converted with lower efficiency quercetin 3-O-rhamnoside to quercetin-3-rhamnoside-7-rhamnoside and with high efficiency quercetin-3-glucoside to quercetin-3-O-glucoside-7-O-rhamnoside, quercetin 3-O-sophoroside to quercetin 3-O-rhamnosyl(1->2)glucoside-7-O-rhamnoside and quercetin-3-gentiobioside to quercetin 3-O-gentiobioside-7-O-rhamnoside. The flavonol 7-O-rhamnosyltransferase was highly expressed in floral buds but showed only a low expression in roots, stems and siliques. Whereas the kaempferol glycosides dominated in leaves, quercetin glycosides were more abundant in floral buds and flowers [PMID 17314094].
   follows step 2
8. quercetin + UDP-β-L-rhamnose => H+ + quercetin 3-O-rhamnoside + UDP (EC 2.4.1; RXN-8267)
   enzyme: flavonol-3-O-rhamnosyltransferase, encoded by UGT78D1 (AT1G30530); evidence: PMID 12900416. Note: Using a functional genomics approach to identify candidate genes in mutant lines of Arabidopsis lacking the commonly found flavonol-3-O-rhamnoside-7-O-rhamnosides, the cDNA encoding UDP-rhamnose:flavonol-3-O-rhamnosyltransferase (UGT78D1) was isolated from Arabidopsis thaliana. Its molecular function of attaching a rhamnosyl residue to the 3-O-position of the flavonols kaempferol and quercetin was confirmed by expressing and characterizing the recombinant protein in E. coli. The glycosylation pattern obtained from UGT78D1 mutants and the preference of the 7-O-glucosyltransferase (UGT73C6) for glycosides rather than flavonol aglycons indicates that the 3-O-rhamnosylation is the first step in forming the predominant flavonol diglycosides (flavonol 3-O-rhamnoside-7-O-rhamnoside, flavonol 3-O-rhamnoside-7-O-glucoside) present in Arabidopsis[PMID 12900416].
   follows step 1
9. quercetin 3-O-rhamnoside + UDP-β-L-rhamnose => quercetin-3,7-O-dirhamnoside + UDP + H+ (EC 2.4.1; RXNQT-4162)
   enzyme: quercetin 3-rhamnoside 7-O-rhamnosyltransferase, encoded by UGT89C1 (AT1G06000); evidence: PMID 17314094. Note: Utilizing transcriptome coexpression analysis comparing the correlation of the expression of known flavonoid biosynthetic genes with candidate genes a potential glycosyltransferase gene was identified in Arabidopsis thaliana. The gene (UGT89C1/At1g06000) encoded a flavonol 7-O-rhamnosyltransferase which exclusively rhamnosylated the 7-position of flavonol mono- and diglucosides and could only utilize UDP-β-L-rhamnose as sugar donor. The molecular function of the flavonol 7-O-rhamnosyltransferase was confirmed through T-DNA mutants with an transcriptional blocked UGT89C1. The metabolic profile of the knock-out mutant lacked all typical rhamnosylated compounds usually dominating the Arabidopsis wildtyp. The full length cDNA encoding the flavonol 7-O-rhamnosyltransferase was recombinant expressed in Escherichia coli and characterized in terms of catalytic properties. The flavonol 7-O-rhamnosyltransferase was able to catalyze the formation of kaempferol-3-rhamnoside-7-rhamnoside from kaempferol-3-rhamnoside, kaempferol-3-glucoside-7-rhamnoside from kaempferol-3-glucoside, kaempferol-3-O-gentiobioside-7-O-rhamnoside from kaempferol-3-gentiobioside and kaempferol 3-O-rhamnosyl(1->2)glucoside-7-O-rhamnoside from kaempferol 3-O-β-D-glucosyl-(1->2)-glucoside. When quercetin mono- and diglucosides were used as substrates the flavonol 7-O-rhamnosyltransferase converted with lower efficiency quercetin 3-O-rhamnoside to quercetin-3-rhamnoside-7-rhamnoside and with high efficiency quercetin-3-glucoside to quercetin-3-O-glucoside-7-O-rhamnoside, quercetin 3-O-sophoroside to quercetin 3-O-rhamnosyl(1->2)glucoside-7-O-rhamnoside and quercetin-3-gentiobioside to quercetin 3-O-gentiobioside-7-O-rhamnoside. The flavonol 7-O-rhamnosyltransferase was highly expressed in floral buds but showed only a low expression in roots, stems and siliques. Whereas the kaempferol glycosides dominated in leaves, quercetin glycosides were more abundant in floral buds and flowers [PMID 17314094].
10. UDP-α-D-glucose + quercetin-3-O-β-D-glucoside => quercetin 3,7-O-diglucoside + UDP (EC 2.4.1; RXN-8271)
   enzyme: flavonol 7-O-glucosyltransferase, encoded by UGT73B2 (AT4G34135); evidence: PMID 14697269. Note: The cDNA encoding a flavonol 3-O-glucosyltransferase (AtGT-1) was isolated from Arabidopsis thaliana. Its molecular function of attaching glucose to the 3-O-position of the C-ring was confirmed as recombinant protein expressed in E. coli. However, although the enzyme preferred to glucosylate the 3-O-position of flavonols such as kaempferol, quercetin and isorhamnetin, flavonoids missing the 3-hydroxyl group such as the flavanones eriodictyol and naringenin or the flavones luteolin and apigenin were glucosylated with high efficiency at the 7-O-position of the A-ring. In contrary to the reported substrate specificity of this enzyme another author reported the characterization of an enzyme encoded by the same locus (At4g34135) that has been specific for the 7-O-position (A-ring) of flavonols, flavanones and flavones but also had a lower affinity to glucosylate the 3-O-position (C-ring) of kaempferol and quercetin, eventually also forming the flavonol 3,5-diglucosides [PMID 14697269]. The reversed position preference of the two reported enzymes originating from the same locus remains to be validated but may reflect the low substrate specificity of that glucosyltransferase (UGT73B2). Additional information: The Arabidopsis locus At4g34135 consists of two splice variants (At4g34135.1 and At4g34135.2)
   follows step 2
11. UDP-α-D-glucose + quercetin 3-O-rhamnoside => quercetin 3-O-rhamnoside-7-O-glucoside + UDP (EC 2.4.1; RXN-8268)
   enzyme: flavonol-3-O-glycoside-7-O-glucosyltransferase, encoded by UGT73C6 (AT2G36790); evidence: PMID 12900416. Note: Using a functional genomics approach to identify candidate genes in mutant lines of Arabidopsis lacking the commonly found flavonol-3-O-rhamnoside-7-O-rhamnosides, the cDNA encoding UDP-glucose:flavonol-3-O-glycoside-7-O-glucosyltransferase (UGT73C6) was isolated from Arabidopsis thaliana. Its molecular function of attaching a glucosyl residue to the 7-O-position of the flavonols kaempferol, quercetin and their 3-O-glycoside derivatives was confirmed by expressing and characterizing the recombinant protein in E. coli. UGT73C6 expressed a 10 time higher specific activity towards kaempferol/quercetin 3-O-rhamnoside in comparison to the corresponding aglycones. The glycosylation pattern obtained from UGT78D1 mutants and the preference of the 7-O-glucosyltransferase (UGT73C6) for glycosides indicates that the 7-O-glucosylation is the second step in forming the predominant flavonol diglycosides (flavonol 3-O-rhamnoside-7-O-rhamnoside, flavonol 3-O-rhamnoside-7-O-glucoside) present in Arabidopsis[PMID 12900416].
   follows step 8
12. UDP-α-D-glucose + quercetin-3-O-β-D-glucoside => quercetin 3,5-O-diglucoside + UDP (EC 2.4.1; RXN-8265)
   no enzyme is linked to this step in the database
   follows step 2

Genes (60): UGT73C6, UGT71C2, UGT84B1, UGT76E12, UGT76E11, UGT74F1, UGT89B1, DOGT1, UGT88A1, UGT71C4, UGT73B4, AT3G46700, UGT76D1, UGT76E2, UGT71C1, UGT73B2, UGT76E1, UGT73B1, AT5G38040, AT2G18570, AT4G36770, AT2G18560, UGT71B5, UGT72E2, UGT76C2, UGT71B8, UGT74E2, UGT71C3, UGT78D3, UGT72E1, UGT72B3, HYR1, UGT73B5, UGT71B1, AT1G05675, AT1G01390, UGT78D2, AT5G17040, UGT71C5, UGT73B3, AT3G21790, AT2G29710, UGT71D1, UGT78D1, AT1G06000, AT4G15260, AT4G15270, AT5G03490, AT5G37950, AT5G38010, AT3G46680, AT3G46690, AT3G46720, AT1G51210, AT3G46650, UGT73D1, AT2G36770, UGT73C2, AT2G36780, UGT73C1

Identifier: PWY-5321
Pathway class: Flavonol Biosynthesis
Part of: superpathway of flavones and derivatives biosynthesis
Linked pathways: quercetin -> flavonol biosynthesis
References: PMID 17314094, 16794327, 12900416, 14697269, 16214386, 11960739, 16395586, 8528278, 9112784, 16939316, 10514319, 16097445, 16176136

Summary:
Supporting evidence for this pathway in Arabidopsis thaliana col: Enzyme(s) that catalyzes one or more of the key reactions in this pathway were predicted in Arabidopsis thaliana col. Summary from MetaCyc: General Background Flavonole such as quercetin and its glycosidic derivatives (this pathway) and kaempferol/kaempferol glycoside (compare kaempferol glycoside biosynthesis (Arabidopsis)) are the major flavonoids found in Arabidopsis thaliana [PMID 10514319] [PMID 16939316]. Metabolic mutants of Arabidopsis were found to express a different profile of flavonols emphasizing the value of metabolic profiling for the exploration of the underlying pathways. The occurrence of the two main flavonols kaempferol and quercetin is predominant in different tissues. Quercetin appears to be the main flavonoid in seeds and kaempferol is more prominent in flowers of Arabidopsis [PMID 9112784, 8528278]. Beside the glycosylated monomeric flavonols, dimers and oligomers of flavonols have been identified in Arabidopsis which again accumulate in a spatially and temporally controlled manner that is dependent of seed development and maturation of seeds [PMID 16395586]. The biological function of flavonoids including flavonols such as UV-protection, defense and resistance against biological and non-biological agents and interacting with plant hormones [PMID 11960739] has been investigated in depth. However, flavonols also have a significant impact on human health as that they are an important component of the daily diet. Flavonols are involved in the prevention of cancer and cardiovascular diseases that have attracted researchers to reveal the causal molecular principles [PMID 16176136, 16097445]. About This Pathway Glycosylation is one of the most widespread modifications of plant secondary metabolites that can alter properties and functions of the modified compound. 120 putative UDP-glucose: glycosyltransferases alone have been predicted from the genome of Arabidopsis but for only a few their molecular function has been verified experimentally [PMID 16214386]. The metabolic steps that generate glycosides of quercetin are catalyzed by enzymes that express broader substrate specificity and usually accept kaempferol and/or isorhamnetin to a comparable degree. In general, flavonols are preferred over flavones and flavanones [PMID 14697269] [PMID 12900416] matching the flavonoid composition found in Arabidopsis. The glycosyltransferases acting in Arabidopsis thaliana have been demonstrated to preferentially transport sugars to the 3-OH and 7-OH position of the C and the A-ring of the flavonol, respectively. The enzymes catalyzing the 3-O and 7-O--glucosylation have been purified from Arabidopsis [PMID 16794327] [PMID 14697269]. Quercetin and kaempferol-3-rhamnoside are the most abundant flavonols reported and the corresponding enzymes have been purified and characterized via a functional genomic approach just recently [PMID 12900416]. The quercetin biosynthesis as displayed reflects the currently known enzymatic steps and the results of metabolic profiling [PMID 16939316, 16395586] but some of the enzymes catalyzing the formation of e.g. quercetin-3,5-diglucoside remain to be characterized.The identification of the flavonol 7-O-rhamnosyltransferase responsible for the formation of major kaempferol and quercetin glycosides in Arabidopsis has been achieved by utilizing transcriptome expression analysis. The molecular function of the flavonol 7-O-rhamnosyltransferase (UGT89C1) was confirmed through T-DNA mutants knocked out for the UGT89C1 in which rhamnosylated flavonols could not be found in the metabolic profile. In addition, the recombinant expressed GST-fusion protein demonstrated the very specific 7-rhamnosylation for flavonol mono- and diglucosides [PMID 17314094]. The enzymes catalyzing the steps leading to the generation of the precursor compounds quercetin 3-O-β-D-glucosyl-(1->2)-β-D-glucoside and quercetin-3-gentiobioside have not yet been identified and remain to be shown.
